Organism: Clostridium bolteae ATCC BAA-613
Source: RegPrecise 3
Regulator type: RNA regulatory element
Size: 1 genes in 1 operons
Method: comparative genomics reconstruction; positions are relative to the first gene's start codon

Regulated operons:
- leuS. Element: TGCAAATACGCAGAT... at -364 (score 98.1). Genes: leuS (CLOBOL_01934): Leucyl-tRNA synthetase (EC 6.1.1.4).

Regulon: T-box(Leu) regulon
Biological process: Amino acid metabolism
Effector: Leu-tRNA
Regulator family: RF00230
Regulog: T-box(Leu) - Clostridiaceae
